Caption: Proposed mechanism of HF targeting autophagy and metabolism in CRC cells. HF dually regulates autophagy and glucose metabolism for its anticancer activity through Akt-mTORC1-ULK1 or LKB1-AMPK-ULK1 signaling pathway. More importantly, HF impairs glycolysis or gluconeogenesis via an Atg7-dependent manner, indicating that autophagy is essential for metabolic regulation of HF treatment
Paper: Halofuginone dually regulates autophagic flux through nutrient-sensing pathways in colorectal cancer. Guo-Qing Chen, et al. Cell Death Dis. 2017 May;8(5):e2789. PMC5520722, Figure 7
Pathway figure: HF targeting autophagy and metabolism in CRC cells
